# Branched-chain amino acid transport system 2 carrier protein (brnQ, b0401, UniProt P0AD99); also called LIV-II

Organism: Escherichia coli K-12 MG1655
Location: Cell inner membrane; Multi-pass membrane protein
General function: Involved in branched-chain aliphatic amino acid transmembrane transporter activity
Specific function: Component of the LIV-II transport system for branched- chain amino acids. This LIV-II transport system may be H(+)- coupled

## Metabolites
Hydrogen ion; L-Isoleucine; L-Leucine; L-Valine; Sodium

## Gene Ontology
Component: cell part; integral to membrane; intrinsic to membrane; membrane part
Function: active transmembrane transporter activity; amine transmembrane transporter activity; amino acid transmembrane transporter activity; branched-chain aliphatic amino acid transmembrane transporter activity; transmembrane transporter activity; transporter activity
Process: amine transport; amino acid transport; branched-chain aliphatic amino acid transport; establishment of localization; transport

## References
PMID 9278503, PMID 7984428, PMID 15919996, PMID 16738553, PMID 3550103